hsa-miR-27a*
Organism: Homo sapiens
Identifier: MIMAT0004501

Regulation collected from pathway and interaction resources:
- HIF1A (Hypoxia-inducible factor 1-alpha) induces transcription of hsa-miR-27a* [TransmiR; PMID 24517586, 26292288, 27783707]
- RUNX1 (Runt-related transcription factor 1) activates (majority of sources) or inhibits hsa-miR-27a* [TransmiR; PMID 19114653, 19826043, 23752185]
- MYC (Myc proto-oncogene protein) activates (majority of sources) or inhibits hsa-miR-27a* [TransmiR; PMID 23649631, 25519956]
- AR (Androgen receptor) induces transcription of hsa-miR-27a* [TransmiR; PMID 23451058]
- EGR1 (Early growth response protein 1) regulates transcription of hsa-miR-27a* [TransmiR; PMID 20811575]
- EPAS1 (Endothelial PAS domain-containing protein 1) induces transcription of hsa-miR-27a* [TransmiR; PMID 24517586]
- EZH2 (Histone-lysine N-methyltransferase EZH2) represses transcription of hsa-miR-27a* [TransmiR; PMID 25648270]
- GATA1 (Erythroid transcription factor) induces transcription of hsa-miR-27a* [TransmiR; PMID 24049083]
- GATA2 (Endothelial transcription factor GATA-2) represses transcription of hsa-miR-27a* [TransmiR; PMID 24049083]
- KLF3 (Krueppel-like factor 3) represses transcription of hsa-miR-27a* [TransmiR; PMID 23918807]
- KMT2A (Histone-lysine N-methyltransferase 2A) induces transcription of hsa-miR-27a* [TransmiR; PMID 24824656]
- MEF2A (Myocyte-specific enhancer factor 2A) induces transcription of hsa-miR-27a* [TransmiR; PMID 26870816]
- MEN1 (Menin) induces transcription of hsa-miR-27a* [TransmiR; PMID 24824656]
- MYCN (N-myc proto-oncogene protein) represses transcription of hsa-miR-27a* [TransmiR; PMID 27167114]
- NFATC3 (Nuclear factor of activated T-cells, cytoplasmic 3) induces transcription of hsa-miR-27a* [TransmiR; PMID 19574461]
- RELA (Transcription factor p65) induces transcription of hsa-miR-27a* [TransmiR; PMID 26378023]
- RUNX2 (Runt-related transcription factor 2) represses transcription of hsa-miR-27a* [TransmiR; PMID 20980664]
- SMAD2 (SMAD family member 2) induces transcription of hsa-miR-27a* [TransmiR; PMID 26600197]
- SMAD3 (SMAD family member 3) induces transcription of hsa-miR-27a* [TransmiR; PMID 26600197]
- SON (Protein SON) represses transcription of hsa-miR-27a* [TransmiR; PMID 23322776]
- SP1 (Transcription factor Sp1) induces transcription of hsa-miR-27a* [TransmiR; PMID 27099864]
- TGFB1 (Transforming growth factor beta-1 proprotein) induces transcription of hsa-miR-27a* [TransmiR; PMID 18508316]
- TLR2 (Toll-like receptor 2) represses transcription of hsa-miR-27a* [TransmiR; PMID 24835395]
- TLR4 (Toll-like receptor 4) represses transcription of hsa-miR-27a* [TransmiR; PMID 24835395]
- TP53 (Cellular tumor antigen p53) represses transcription of hsa-miR-27a* [TransmiR; PMID 26886852]
- TWIST1 (Twist-related protein 1) represses transcription of hsa-miR-27a* [TransmiR; PMID 26980408]
- ZIC1 (Zinc finger protein ZIC 1) represses transcription of hsa-miR-27a* [TransmiR; PMID 24457242]